DPH3: pathway-derived functional interactions
Reactome functional interaction network. Organism: Homo sapiens.

DPH3 acts on [catalysis] EEF2.
DPH3 is acted on by [activation] DNAJC24.
DPH3 is functionally linked, without direction, to [same complex] DPH1, DPH2.